# ONECUT3 (one cut homeobox 3)

Organism: Homo sapiens
Source: CollecTRI
Content: signed transcription factor to target gene interactions collected from curated and text-mined resources

Activated targets (1):
- ONECUT1 (one cut homeobox 1): GOA; PMID 11944891
